iRC1080: Glyoxylate metabolism;Pyruvate metabolism
Organism: Chlamydomonas reinhardtii
3 reactions and 1 gene.

1. Malate synthase, chloroplast (MALSh), EC 2.3.3.9
   Acetyl-CoA + Glyoxylate + H2O → Coenzyme A + H+ + L-Malate  (chloroplast)
   Genes: CRv4_Au5_s1_g2123_t1
   Rhea 18181, 18182; KEGG R00472; MetaNetX MNXR101347

2. Malate synthase, mitochondrial (MALSm), EC 2.3.3.9
   Acetyl-CoA + Glyoxylate + H2O → Coenzyme A + H+ + L-Malate  (mitochondria)
   Genes: CRv4_Au5_s1_g2123_t1
   Rhea 18181, 18182; KEGG R00472; MetaNetX MNXR101347

3. Malate synthase (MALSp), EC 2.3.3.9
   Acetyl-CoA + Glyoxylate + H2O → Coenzyme A + H+ + L-Malate  (peroxisome/glyoxysome)
   Genes: CRv4_Au5_s1_g2123_t1
   Rhea 18181, 18182; KEGG R00472; MetaNetX MNXR101347